# D-alanyl carrier protein (gene DLTC, UniProt Q1JLB9, HMDBP13864); also called DCP, D-alanine--poly(phosphoribitol) ligase subunit 2

Organism: Streptococcus pyogenes MGAS9429
Specific function: Carrier protein involved in the D-alanylation of lipoteichoic acid (LTA). The loading of thioester-linked D-alanine onto DltC is catalyzed by D-alanine--D-alanyl carrier protein ligase DltA. The DltC-carried D-alanyl group is further transferred to cell membrane phosphatidylglycerol (PG) by forming an ester bond, probably catalyzed by DltD. D-alanylation of LTA plays an important role in modulating the properties of the cell wall in Gram-positive bacteria, influencing the net charge of the cell wall.
Domains: PP-binding (PF00550)

## Associated metabolites
Lipoteichoic acid

## Pathways
Cationic antimicrobial peptide (CAMP) resistance (map01503); D-Amino acid metabolism (map00470); lipoteichoic acid biosynthesis; Two-component system (map02020)

## Gene Ontology
Biological process: lipoteichoic acid biosynthetic process; cell wall organization
Cellular component: cytoplasm
Molecular function: D-alanyl carrier activity

## References
PMID 16636287